The Oligobornene Ion Channel (Oligobornene) Family (TC 1.D.36)

Transporter Classification Database family. Class 1: Channels/Pores; subclass 1.D: Non-Ribosomally Synthesized Channels.

Trimeric oligonorbornenes with hammock-like crown ether pendants 3 b and 3 c were impregnated in egg yolk phosphatidylcholine liposomesand proved to function as artificial ion channels. Oligomer 3 c, having a polar hydroxy end group, exhibited the highest sodium ion transport efficiency. The orientation of the crown ether moieties in these oligomers may be critical for ion transport (Lin et al. 2013).